Hepatic lipid metabolomics in response to heat stress in local broiler chickens breed (Huaixiang chickens)
Hepatic lipid metabolomics in response to heat stress in local broiler chickens breed (Huaixiang chickens). Yan Guo, et al. Vet Med Sci. 2021 Jul;7(4):1369-1378. PMC8294384, F5

Schematic overview of glycerophospholipid metabolic pathway and some related metabolites in heat‐stressed broilers. Red, metabolites in HS group versus NT group upregulation

Text mining of the figure suggests these Mus musculus genes: Heyl, Hey1, ba
